MNXR169848: reaction in the MetaNetX namespace

Reaction: adenosine 3',5'-bisphosphate + (24S)-hydroxycholesterol 24-sulfate + H(+) = (24S)-hydroxycholesterol + 3'-phosphoadenylyl sulfate
Mass and charge balanced.

The same reaction in each source database:
- Rhea 52344: (24S)-hydroxycholesterol + 3'-phosphoadenylyl sulfate = (24S)-hydroxycholesterol 24-sulfate + adenosine 3',5'-bisphosphate + H(+)
